Protein alkylation leading to liver fibrosis (AOP 38)
Organism: Homo sapiens. WikiPathways WP5732.
Classified as: liver disease pathway; hepatic stellate cell

Molecular Adverse Outcome Pathway for AOP 38, "Protein Alkylation leading to Liver Fibrosis". Key Event nodes and the relationships between them are from AOP-Wiki RDF 97191db (2026-08-01); the green pathway nodes are the molecular pathways mapped to each Key Event and approved in the molAOP Builder (snapshot 2026-08-13).

Steps of the pathway (the order is not curated; it follows the arrows of the diagram):
1. KE244: Alkylation, Protein -> KE55: Increase, Cell injury/death
2. KE55: Increase, Cell injury/death is linked to [Apoptosis modulation and signaling]
3. KE55: Increase, Cell injury/death is linked to [Nanomaterial induced apoptosis]
4. KE55: Increase, Cell injury/death is linked to [Apoptosis]
5. KE55: Increase, Cell injury/death -> KE1492: Tissue resident cell activation
6. KE55: Increase, Cell injury/death -> KE265: Increase, Hepatic stellate cell activation
7. KE1492: Tissue resident cell activation -> KE1493: Increased Pro-inflammatory mediators
8. KE1493: Increased Pro-inflammatory mediators is linked to [Cells and molecules involved in local acute inflammatory response]
9. KE1493: Increased Pro-inflammatory mediators is linked to [Inflammatory response pathway]
10. KE1493: Increased Pro-inflammatory mediators is linked to [Overview of proinflammatory and profibrotic mediators]
11. KE1493: Increased Pro-inflammatory mediators is linked to [Cytokines and inflammatory response]
12. KE1493: Increased Pro-inflammatory mediators -> KE265: Increase, Hepatic stellate cell activation
13. KE265: Increase, Hepatic stellate cell activation is linked to [TGF-beta receptor signaling]
14. KE265: Increase, Hepatic stellate cell activation -> KE68: Increase, Collagen accumulation
15. KE68: Increase, Collagen accumulation is linked to [Lung fibrosis]
16. KE68: Increase, Collagen accumulation is linked to [Type I collagen synthesis in the context of osteogenesis imperfecta]
17. KE68: Increase, Collagen accumulation is linked to [Metabolic pathways of fibroblasts]
18. KE68: Increase, Collagen accumulation -> KE344: Increase, Liver fibrosis
19. KE344: Increase, Liver fibrosis is linked to [Type I collagen synthesis in the context of osteogenesis imperfecta]

Linked pathways: Apoptosis modulation and signaling; Type I collagen synthesis in the context of osteogenesis imperfecta; Overview of proinflammatory and profibrotic mediators; Metabolic pathways of fibroblasts; Cells and molecules involved in local acute inflammatory response; Inflammatory response pathway; Apoptosis; Lung fibrosis; TGF-beta receptor signaling; Nanomaterial induced apoptosis; Cytokines and inflammatory response
Notes on components:
- [Apoptosis modulation and signaling]: molAOP Builder mapping: high confidence, responsive connection; assessment relationship=responsive, basis=known, specificity=includes, coverage=keysteps; approved 2026-07-29T16:51:24.932844
- [Type I collagen synthesis in the context of osteogenesis imperfecta]: molAOP Builder mapping: medium confidence, other connection; assessment relationship=bidirectional, basis=likely, specificity=loose, coverage=keysteps; approved 2026-07-29T16:51:24.932694
- [Overview of proinflammatory and profibrotic mediators]: molAOP Builder mapping: high confidence, causative connection; assessment relationship=causative, basis=known, specificity=specific, coverage=keysteps; approved 2026-07-29T16:47:00.457933
- [Metabolic pathways of fibroblasts]: molAOP Builder mapping: medium confidence, other connection; assessment relationship=bidirectional, basis=likely, specificity=includes, coverage=minor; approved 2026-07-29T16:51:24.932618
- [Cells and molecules involved in local acute inflammatory response]: molAOP Builder mapping: high confidence, causative connection; assessment relationship=causative, basis=known, specificity=includes, coverage=keysteps; approved 2026-07-29T16:47:04.169772
- [Inflammatory response pathway]: molAOP Builder mapping: high confidence, responsive connection; assessment relationship=None, basis=None, specificity=None, coverage=None; approved 2026-04-12T21:39:22.801171
- [Apoptosis]: molAOP Builder mapping: high confidence, causative connection; assessment relationship=None, basis=None, specificity=None, coverage=None; approved 2026-03-04T15:40:06.892136
- [Lung fibrosis]: molAOP Builder mapping: low confidence, other connection; assessment relationship=bidirectional, basis=likely, specificity=includes, coverage=minor; approved 2026-08-11T11:45:08.475288
- [TGF-beta receptor signaling]: molAOP Builder mapping: high confidence, causative connection; assessment relationship=None, basis=None, specificity=None, coverage=None; approved 2026-07-29T17:45:02.447433
- [Nanomaterial induced apoptosis]: molAOP Builder mapping: high confidence, other connection; assessment relationship=None, basis=None, specificity=None, coverage=None; approved 2026-01-13T13:14:59
- [Type I collagen synthesis in the context of osteogenesis imperfecta]: molAOP Builder mapping: medium confidence, causative connection; assessment relationship=causative, basis=known, specificity=includes, coverage=minor; approved 2026-07-29T16:51:24.930753
- [Cytokines and inflammatory response]: molAOP Builder mapping: high confidence, responsive connection; assessment relationship=None, basis=None, specificity=None, coverage=None; approved 2026-04-12T17:00:45.616529
References:
- Martens M et al. (2022) Providing Adverse Outcome Pathways from the AOP-Wiki in a Semantic Web Format to Increase Usability and Accessibility of the Content Appl In Vitro Toxicol. PMID 35388368
- Martens M et al. (2018) Introducing WikiPathways as a Data-Source to Support Adverse Outcome Pathways for Regulatory Risk Assessment of Chemicals and Nanomaterials Front Genet. PMID 30622555